Pathway figure: Peroxisomal and mitochondrial fatty acid oxidation are dysregulated in both early and late CKD(A) Diagram depicting dysregulation of fatty acid oxidation in both peroxisomes and mitochondria
Paper: Acute kidney injury leading to CKD is associated with a persistence of metabolic dysfunction and hypertriglyceridemia. Azadeh Harzandi, et al. iScience. 2021 Feb 19;24(2):102046. PMC7843454, Figure 3
Text mining of the figure suggests these Homo sapiens genes: ETFA, ETFB, GAA, HADH, ACADS

Caption: Peroxisomal and mitochondrial fatty acid oxidation are dysregulated in both early and late CKD(A) Diagram depicting dysregulation of fatty acid oxidation in both peroxisomes and mitochondria. Genes in purple are those downregulated in early CKD (day 32) in the β-oxidation pathway in both peroxisome and mitochondria. Genes in blue are those downregulated at both stages of CKD in the TCA cycle and β-oxidation pathways in mitochondria.(B) Diagram showing the average predicted flux ratio for the metabolic pathways on days 32 and 100 compared with control (baseline); positive and negative flux ratios indicate increased and decreased flux at both stages of CKD, respectively.
